Organism: Homo sapiens

Regulation collected from pathway and interaction resources:
AR (Androgen receptor) regulates transcription of [this gene product] [HTRIdb; PMID 20610535]
FOXP3 (Forkhead box protein P3) regulates transcription of [this gene product] [HTRIdb; PMID 20554955]
Binding partners, no direction known: NDC80 [HINT, HuRI, IntAct; PMID 33961781, 32296183]; SKA1 [HINT, HuRI, IntAct; PMID 33961781, 32296183]; SNAP29 [HINT, HuRI, IntAct; PMID 33961781, 32296183]; TPM1 [HINT, HuRI; PMID 33961781]; TPM3 [HuRI, IntAct; PMID 25416956, 32296183]

Intercellular roles and location: intracellular

Target: FAM9C
Identifier: Q8IZT9
Protein name: Protein FAM9C